Keratan Sulfate
Mus musculus, Comparative Toxicogenomics Database, MeSH D007632

Interactions in context:
- CHST5 protein results in increased sulfation of and results in increased chemical synthesis of Keratan Sulfate (PMID 12218059)
